CCL21: innate immunity interactions
Curated in InnateDB. Organism: Homo sapiens.

- CCL21 interacts with CCR7 (physical association). experimental interaction detection, PMID 10488147; biochemical, PMID 9507024; competition binding, PMID 9507024; solution state nmr, PMID 22221265
- CCL21 interacts with Cxcr3 (physical association). competition binding, pre-B cell, PMID 10556837
- CCRL1 interacts with CCL21 (physical association). biochemical, PMID 10706668; competition binding, PMID 10706668
- Cleavage reaction involving CTSD and CCL21 (protein cleavage; CTSD as enzyme, CCL21 as enzyme target). cleavage assay, PMID 12651610